Curated chemical-gene interactions, Comparative Toxicogenomics Database
Organism: Rattus norvegicus

The compound results in decreased expression of mRNA:
- Ccn2, Rela (PMID 18176075)

The compound results in decreased expression of protein:
- Ccn2, Rela (PMID 18176075)

Compound: norcantharidin (MeSH C069741)
